Subunit: CLDN2
Organism: Homo sapiens

Complexes listed under this subunit:
- CLDN2 x2 [PDB; PDB:4yyx]